One subsystem of iLF82_1304, a genome-scale metabolic model of Escherichia coli LF82: 271 reactions and 6 genes (part 1 of 2).

reaction | equation | compartment | EC | gene rule | PMID
(R)-Propane-1,2-diol transport via diffusion (extracellular to periplasm) | (R)-Propane-1,2-diol [extracellular space] ⇌ (R)-Propane-1,2-diol [periplasm] | several | - | phoE [LF82_1658] or ompF [LF82_1561] or ompN [LF82_1563] or ompC [LF82_1560] | -
(S)-Propane-1,2-diol transport via diffusion (extracellular to periplasm) | (S)-Propane-1,2-diol [extracellular space] ⇌ (S)-Propane-1,2-diol [periplasm] | several | - | phoE [LF82_1658] or ompF [LF82_1561] or ompN [LF82_1563] or ompC [LF82_1560] | -
23cAMP transport via diffusion (extracellular to periplasm) | 2',3'-Cyclic AMP [extracellular space] ⇌ 2',3'-Cyclic AMP [periplasm] | several | - | phoE [LF82_1658] or ompF [LF82_1561] or ompN [LF82_1563] or ompC [LF82_1560] | -
23cCMP transport via diffusion (extracellular to periplasm) | 2',3'-Cyclic CMP [extracellular space] ⇌ 2',3'-Cyclic CMP [periplasm] | several | - | phoE [LF82_1658] or ompF [LF82_1561] or ompN [LF82_1563] or ompC [LF82_1560] | -
23cGMP transport via diffusion (extracellular to periplasm) | 2',3'-Cyclic GMP [extracellular space] ⇌ 2',3'-Cyclic GMP [periplasm] | several | - | phoE [LF82_1658] or ompF [LF82_1561] or ompN [LF82_1563] or ompC [LF82_1560] | -
23cUMP transport via diffusion (extracellular to periplasm) | 2',3'-Cyclic UMP [extracellular space] ⇌ 2',3'-Cyclic UMP [periplasm] | several | - | phoE [LF82_1658] or ompF [LF82_1561] or ompN [LF82_1563] or ompC [LF82_1560] | -
2,3-diaminopropionate transport via diffusion | 2,3-diaminopropionate [extracellular space] ⇌ 2,3-diaminopropionate [periplasm] | several | - | phoE [LF82_1658] or ompF [LF82_1561] or ompN [LF82_1563] or ompC [LF82_1560] | -
Meso-2,6-Diaminoheptanedioate transport via diffusion (extracellular to periplasm) | Meso-2,6-Diaminoheptanedioate [extracellular space] ⇌ Meso-2,6-Diaminoheptanedioate [periplasm] | several | - | phoE [LF82_1658] or ompF [LF82_1561] or ompN [LF82_1563] or ompC [LF82_1560] | -
Dihydroxyphenylacetaldehyde transport via diffusion (extracellular to periplasm) | 3,4-Dihydroxyphenylacetaldehyde [extracellular space] ⇌ 3,4-Dihydroxyphenylacetaldehyde [periplasm] | several | - | phoE [LF82_1658] or ompF [LF82_1561] or ompN [LF82_1563] or ompC [LF82_1560] | -
3AMP transport via diffusion (extracellular to periplasm) | 3 AMP [extracellular space] ⇌ 3 AMP [periplasm] | several | - | phoE [LF82_1658] or ompF [LF82_1561] or ompN [LF82_1563] or ompC [LF82_1560] | -
3CMP transport via diffusion (extracellular to periplasm) | 3 CMP [extracellular space] ⇌ 3 CMP [periplasm] | several | - | phoE [LF82_1658] or ompF [LF82_1561] or ompN [LF82_1563] or ompC [LF82_1560] | -
3GMP transport via diffusion (extracellular to periplasm) | Guanosine 3 phosphate [extracellular space] ⇌ Guanosine 3 phosphate [periplasm] | several | - | ompF [LF82_1561] or ompN [LF82_1563] or ompC [LF82_1560] or phoE [LF82_1658] | -
5-Methylthio-D-ribose transport via proton diffusion (extracellular to periplasm) | 5-Methylthio-D-ribose [extracellular space] ⇌ 5-Methylthio-D-ribose [periplasm] | several | - | ompN [LF82_1563] or ompF [LF82_1561] or ompC [LF82_1560] or phoE [LF82_1658] | -
3-hydroxypropionate transport via diffusion (extracellular to periplasm) | 3-Hydroxypropanoate [extracellular space] ⇌ 3-Hydroxypropanoate [periplasm] | several | - | ompN [LF82_1563] or ompF [LF82_1561] or ompC [LF82_1560] or phoE [LF82_1658] | -
4-aminobutyrate transport via diffusion (extracellular to periplasm) | 4-Aminobutanoate [extracellular space] ⇌ 4-Aminobutanoate [periplasm] | several | - | phoE [LF82_1658] or ompF [LF82_1561] or ompN [LF82_1563] or ompC [LF82_1560] | -
Acetoacetate transport via diffusion (extracellular to periplasm) | Acetoacetate [extracellular space] ⇌ Acetoacetate [periplasm] | several | - | phoE [LF82_1658] or ompF [LF82_1561] or ompN [LF82_1563] or ompC [LF82_1560] | -
Acetaldehyde transport via diffusion (extracellular to periplasm) | Acetaldehyde [extracellular space] ⇌ Acetaldehyde [periplasm] | several | - | phoE [LF82_1658] or ompF [LF82_1561] or ompN [LF82_1563] or ompC [LF82_1560] | -
LalaDgluMdap (tripeptide) transport via diffusion (extracellular to periplasm) | L-alanine-D-glutamate-meso-2,6-diaminoheptanedioate [extracellular space] ⇌ L-alanine-D-glutamate-meso-2,6-diaminoheptanedioate [periplasm] | several | - | phoE [LF82_1658] or ompF [LF82_1561] or ompN [LF82_1563] or ompC [LF82_1560] | -
3UMP transport via diffusion (extracellular to periplasm) | 3 UMP [extracellular space] ⇌ 3 UMP [periplasm] | several | - | phoE [LF82_1658] or ompF [LF82_1561] or ompN [LF82_1563] or ompC [LF82_1560] | -
4-hydroxyphenylacetaldehyde transport via diffusion (extracellular to periplasm) | 4-Hydroxyphenylacetaldehyde [extracellular space] ⇌ 4-Hydroxyphenylacetaldehyde [periplasm] | several | - | phoE [LF82_1658] or ompF [LF82_1561] or ompN [LF82_1563] or ompC [LF82_1560] | -
N-acetyl-D-galactosamine 1-phosphate transport via diffusion (extracellular to periplasm) | N-Acetyl-D-galactosamine 1-phosphate [extracellular space] ⇌ N-Acetyl-D-galactosamine 1-phosphate [periplasm] | several | - | phoE [LF82_1658] or ompF [LF82_1561] or ompN [LF82_1563] or ompC [LF82_1560] | -
N-acetyl-D-galactosamine transport via diffusion (extracellular to periplasm) | N-Acetyl-D-galactosamine [extracellular space] ⇌ N-Acetyl-D-galactosamine [periplasm] | several | - | phoE [LF82_1658] or ompF [LF82_1561] or ompN [LF82_1563] or ompC [LF82_1560] | -
N-acetyl-D-glucosamine 1-phosphate transport via diffusion (extracellular to periplasm) | N-Acetyl-D-glucosamine 1-phosphate [extracellular space] ⇌ N-Acetyl-D-glucosamine 1-phosphate [periplasm] | several | - | phoE [LF82_1658] or ompF [LF82_1561] or ompN [LF82_1563] or ompC [LF82_1560] | -
LalaDgluMdapDala (pentapeptide) transport via diffusion (extracellular to periplasm) | L-alanine-D-glutamate-meso-2,6-diaminoheptanedioate-D-alanine [extracellular space] ⇌ L-alanine-D-glutamate-meso-2,6-diaminoheptanedioate-D-alanine [periplasm] | several | - | phoE [LF82_1658] or ompF [LF82_1561] or ompN [LF82_1563] or ompC [LF82_1560] | -
5-Dehydro-D-gluconate transport via diffusion (extracellular to periplasm) | 5-Dehydro-D-gluconate [extracellular space] ⇌ 5-Dehydro-D-gluconate [periplasm] | several | - | phoE [LF82_1658] or ompF [LF82_1561] or ompC [LF82_1560] or ompN [LF82_1563] | -
N-Acetyl-D-glucosamine transport via diffusion (extracellular to periplasm) | N-Acetyl-D-glucosamine [extracellular space] ⇌ N-Acetyl-D-glucosamine [periplasm] | several | - | phoE [LF82_1658] or ompF [LF82_1561] or ompN [LF82_1563] or ompC [LF82_1560] | -
N-acetyl-D-mannosamine transport via diffusion (extracellular to periplasm) | N-Acetyl-D-mannosamine [extracellular space] ⇌ N-Acetyl-D-mannosamine [periplasm] | several | - | phoE [LF82_1658] or ompF [LF82_1561] or ompN [LF82_1563] or ompC [LF82_1560] | -
N-acetylmuramate transport via diffusion (extracellular to periplasm) | N-Acetylmuramate [extracellular space] → N-Acetylmuramate [periplasm] | several | - | phoE [LF82_1658] or ompF [LF82_1561] or ompN [LF82_1563] or ompC [LF82_1560] | -
O-Acetyl-L-serine transport via diffusion (extracellular to periplasm) | O-Acetyl-L-serine [extracellular space] ⇌ O-Acetyl-L-serine [periplasm] | several | - | ompN [LF82_1563] or ompC [LF82_1560] or phoE [LF82_1658] or ompF [LF82_1561] | -
Agmatine transport via diffusion (extracellular to periplasm) | Agmatine [extracellular space] ⇌ Agmatine [periplasm] | several | - | phoE [LF82_1658] or ompF [LF82_1561] or ompN [LF82_1563] or ompC [LF82_1560] | -
Acetate transport via diffusion (extracellular to periplasm) | Acetate [extracellular space] ⇌ Acetate [periplasm] | several | - | phoE [LF82_1658] or ompF [LF82_1561] or ompN [LF82_1563] or ompC [LF82_1560] | -
Adenine transport via diffusion (extracellular to periplasm) | Adenine [extracellular space] ⇌ Adenine [periplasm] | several | - | phoE [LF82_1658] or ompF [LF82_1561] or ompN [LF82_1563] or ompC [LF82_1560] | -
Alpha-ketoglutarate transport via diffusion (extracellular to periplasm) | 2-Oxoglutarate [extracellular space] ⇌ 2-Oxoglutarate [periplasm] | several | - | phoE [LF82_1658] or ompF [LF82_1561] or ompN [LF82_1563] or ompC [LF82_1560] | -
D-alanyl-D-alanine (DalaDala) transport via diffusion (extracellular to periplasm) | D-Alanyl-D-alanine [extracellular space] ⇌ D-Alanyl-D-alanine [periplasm] | several | - | phoE [LF82_1658] or ompF [LF82_1561] or ompN [LF82_1563] or ompC [LF82_1560] | -
Arbutin transport via diffusion (extracellular to periplasm) | Arbutin [extracellular space] → Arbutin [periplasm] | several | - | ompC [LF82_1560] or ompN [LF82_1563] or phoE [LF82_1658] or ompF [LF82_1561] | -
L-alanine transport via diffusion (extracellular to periplasm) | L-Alanine [extracellular space] ⇌ L-Alanine [periplasm] | several | - | phoE [LF82_1658] or ompF [LF82_1561] or ompN [LF82_1563] or ompC [LF82_1560] | -
L-arabinose transport via diffusion (extracellular to periplasm) | L-Arabinose [extracellular space] ⇌ L-Arabinose [periplasm] | several | - | phoE [LF82_1658] or ompF [LF82_1561] or ompN [LF82_1563] or ompC [LF82_1560] | -
Allantoin transport via diffusion (extracellular to periplasm) | Allantoin [extracellular space] ⇌ Allantoin [periplasm] | several | - | phoE [LF82_1658] or ompF [LF82_1561] or ompN [LF82_1563] or ompC [LF82_1560] | -
Beta-alanine transport via diffusion (extracellular to periplasm) | Beta-Alanine [extracellular space] ⇌ Beta-Alanine [periplasm] | several | - | phoE [LF82_1658] or ompF [LF82_1561] or ompN [LF82_1563] or ompC [LF82_1560] | -
L-arginine transport via diffusion (extracellular to periplasm) | L-Arginine [extracellular space] ⇌ L-Arginine [periplasm] | several | - | phoE [LF82_1658] or ompF [LF82_1561] or ompN [LF82_1563] or ompC [LF82_1560] | -
L-ascorbate transport via diffusion (extracellular to periplasm) | L-Ascorbate [extracellular space] ⇌ L-Ascorbate [periplasm] | several | - | phoE [LF82_1658] or ompF [LF82_1561] or ompN [LF82_1563] or ompC [LF82_1560] | -
Biotin transport via diffusion (extracellular to periplasm) | Biotin [extracellular space] ⇌ Biotin [periplasm] | several | - | ompC [LF82_1560] or ompN [LF82_1563] or phoE [LF82_1658] or ompF [LF82_1561] | -
Butanesulfonate transport via diffusion (extracellular to periplasm) | Butanesulfonate [extracellular space] ⇌ Butanesulfonate [periplasm] | several | - | phoE [LF82_1658] or ompF [LF82_1561] or ompN [LF82_1563] or ompC [LF82_1560] | -
Butyrate transport via diffusion (extracellular to periplasm) | Butyrate (n-C4:0) [extracellular space] ⇌ Butyrate (n-C4:0) [periplasm] | several | - | phoE [LF82_1658] or ompF [LF82_1561] or ompN [LF82_1563] or ompC [LF82_1560] | -
L-asparagine transport via diffusion (extracellular to periplasm) | L-Asparagine [extracellular space] ⇌ L-Asparagine [periplasm] | several | - | phoE [LF82_1658] or ompF [LF82_1561] or ompN [LF82_1563] or ompC [LF82_1560] | -
Arsenite transport via diffusion (extracellular to periplasm) | Arsenite [extracellular space] ⇌ Arsenite [periplasm] | several | - | phoE [LF82_1658] or ompF [LF82_1561] or ompN [LF82_1563] or ompC [LF82_1560] | -
Allose transport via diffusion (extracellular to periplasm) | D-Allose [extracellular space] ⇌ D-Allose [periplasm] | several | - | phoE [LF82_1658] or ompF [LF82_1561] or ompN [LF82_1563] or ompC [LF82_1560] | -
Calcium (Ca+2) transport via diffusion (extracellular to periplasm) | Calcium [extracellular space] ⇌ Calcium [periplasm] | several | 3.6.3.8 | phoE [LF82_1658] or ompF [LF82_1561] or ompN [LF82_1563] or ompC [LF82_1560] | -
L-aspartate transport via diffusion (extracellular to periplasm) | L-Aspartate [extracellular space] ⇌ L-Aspartate [periplasm] | several | - | phoE [LF82_1658] or ompF [LF82_1561] or ompN [LF82_1563] or ompC [LF82_1560] | -
Cadmium (Cd+2) transport via diffusion (extracellular to periplasm) | Cadmium [extracellular space] ⇌ Cadmium [periplasm] | several | - | phoE [LF82_1658] or ompF [LF82_1561] or ompN [LF82_1563] or ompC [LF82_1560] | -
Choline transport via diffusion (extracellular to periplasm) | Choline [extracellular space] ⇌ Choline [periplasm] | several | - | phoE [LF82_1658] or ompF [LF82_1561] or ompN [LF82_1563] or ompC [LF82_1560] | -
Chitobiose transport via diffusion (extracellular to periplasm) | N,N'-diacetylchitobiose [extracellular space] ⇌ N,N'-diacetylchitobiose [periplasm] | several | - | ompC [LF82_1560] or ompF [LF82_1561] or ompN [LF82_1563] or phoE [LF82_1658] | -
L-Cysteinylglycine transport via diffusion (extracellular to periplasm) | Cys Gly [extracellular space] ⇌ Cys Gly [periplasm] | several | - | phoE [LF82_1658] or ompF [LF82_1561] or ompN [LF82_1563] or ompC [LF82_1560] | -
Citrate transport via diffusion (extracellular to periplasm) | Citrate [extracellular space] ⇌ Citrate [periplasm] | several | - | phoE [LF82_1658] or ompF [LF82_1561] or ompN [LF82_1563] or ompC [LF82_1560] | -
D-carnitine transport via diffusion (extracellular to periplasm) | D-Carnitine [extracellular space] ⇌ D-Carnitine [periplasm] | several | - | ompN [LF82_1563] or ompC [LF82_1560] or ompF [LF82_1561] or phoE [LF82_1658] | -
L-carnitine transport via diffusion (extracellular to periplasm) | L-Carnitine [extracellular space] ⇌ L-Carnitine [periplasm] | several | - | phoE [LF82_1658] or ompF [LF82_1561] or ompN [LF82_1563] or ompC [LF82_1560] | -
Chloride (Cl-1) transport via diffusion (extracellular to periplasm) | Chloride [extracellular space] ⇌ Chloride [periplasm] | several | - | phoE [LF82_1658] or ompF [LF82_1561] or ompN [LF82_1563] or ompC [LF82_1560] | -
CMP transport via diffusion (extracellular to periplasm) | CMP [extracellular space] ⇌ CMP [periplasm] | several | - | phoE [LF82_1658] or ompF [LF82_1561] or ompN [LF82_1563] or ompC [LF82_1560] | -
Chloramphenicol transport via diffusion (extracellular to periplasm) | Chloramphenicol [extracellular space] ⇌ Chloramphenicol [periplasm] | several | - | ompN [LF82_1563] or ompC [LF82_1560] or ompF [LF82_1561] or phoE [LF82_1658] | -
Cytosine transport via diffusion (extracellular to periplasm) | Cytosine [extracellular space] ⇌ Cytosine [periplasm] | several | - | phoE [LF82_1658] or ompF [LF82_1561] or ompN [LF82_1563] or ompC [LF82_1560] | -
CO2 transport via diffusion (extracellular to periplasm) | CO2 [extracellular space] ⇌ CO2 [periplasm] | several | - | phoE [LF82_1658] or ompF [LF82_1561] or ompN [LF82_1563] or ompC [LF82_1560] | -
Cobalt (Co+2) transport via diffusion (extracellular to periplasm) | Co2+ [extracellular space] ⇌ Co2+ [periplasm] | several | - | phoE [LF82_1658] or ompF [LF82_1561] or ompN [LF82_1563] or ompC [LF82_1560] | -
Copper (Cu+2) transport via diffusion (extracellular to periplasm) | Copper [extracellular space] ⇌ Copper [periplasm] | several | - | ompC [LF82_1560] or phoE [LF82_1658] or ompF [LF82_1561] or ompN [LF82_1563] | -
Copper (Cu+1) transport via diffusion (extracellular to periplasm) | Cu+ [extracellular space] ⇌ Cu+ [periplasm] | several | - | phoE [LF82_1658] or ompF [LF82_1561] or ompN [LF82_1563] or ompC [LF82_1560] | -
Cyanide transport via diffusion (extracellular to periplasm) | Hydrogen cyanide [extracellular space] ⇌ Hydrogen cyanide [periplasm] | several | - | phoE [LF82_1658] or ompF [LF82_1561] or ompN [LF82_1563] or ompC [LF82_1560] | -
Cyanate transport via diffusion (extracellular to periplasm) | Cyanate [extracellular space] ⇌ Cyanate [periplasm] | several | - | phoE [LF82_1658] or ompF [LF82_1561] or ompN [LF82_1563] or ompC [LF82_1560] | -
D-cysteine transport via diffusion (extracellular to periplasm) | D-Cysteine [extracellular space] ⇌ D-Cysteine [periplasm] | several | - | phoE [LF82_1658] or ompF [LF82_1561] or ompN [LF82_1563] or ompC [LF82_1560] | -
Cytidine transport via diffusion (extracellular to periplasm) | Cytidine [extracellular space] ⇌ Cytidine [periplasm] | several | - | phoE [LF82_1658] or ompF [LF82_1561] or ompN [LF82_1563] or ompC [LF82_1560] | -
D-lactate transport via diffusion (extracellular to periplasm) | D-Lactate [extracellular space] ⇌ D-Lactate [periplasm] | several | - | phoE [LF82_1658] or ompF [LF82_1561] or ompN [LF82_1563] or ompC [LF82_1560] | -
L-cysteine transport via diffusion (extracellular to periplasm) | L-Cysteine [extracellular space] ⇌ L-Cysteine [periplasm] | several | - | phoE [LF82_1658] or ompF [LF82_1561] or ompN [LF82_1563] or ompC [LF82_1560] | -
D-Alanine transport via diffusion (extracellular to periplasm) | D-Alanine [extracellular space] ⇌ D-Alanine [periplasm] | several | - | phoE [LF82_1658] or ompF [LF82_1561] or ompN [LF82_1563] or ompC [LF82_1560] | -
DAMP transport via diffusion (extracellular to periplasm) | DAMP [extracellular space] ⇌ DAMP [periplasm] | several | - | phoE [LF82_1658] or ompF [LF82_1561] or ompN [LF82_1563] or ompC [LF82_1560] | -
1,5-Diaminopentane transport via diffusion (extracellular to periplasm) | 1,5-Diaminopentane [extracellular space] ⇌ 1,5-Diaminopentane [periplasm] | several | - | phoE [LF82_1658] or ompF [LF82_1561] or ompN [LF82_1563] or ompC [LF82_1560] | -
AMP transport via diffusion (extracellular to periplasm) | AMP [extracellular space] ⇌ AMP [periplasm] | several | - | ompC [LF82_1560] or ompF [LF82_1561] or ompN [LF82_1563] or phoE [LF82_1658] | -
Decanoate transport via diffusion (extracellular to periplasm) | Decanoate (n-C10:0) [extracellular space] ⇌ Decanoate (n-C10:0) [periplasm] | several | - | phoE [LF82_1658] or ompF [LF82_1561] or ompN [LF82_1563] or ompC [LF82_1560] | -
GlcNAc-anhMurNAc transport via diffusion (extracellular to periplasm) | N-Acetyl-D-glucosamine(anhydrous)N-Acetylmuramic acid [extracellular space] ⇌ N-Acetyl-D-glucosamine(anhydrous)N-Acetylmuramic acid [periplasm] | several | - | phoE [LF82_1658] or ompF [LF82_1561] or ompN [LF82_1563] or ompC [LF82_1560] | -
DCMP transport via diffusion (extracellular to periplasm) | DCMP [extracellular space] ⇌ DCMP [periplasm] | several | - | phoE [LF82_1658] or ompF [LF82_1561] or ompN [LF82_1563] or ompC [LF82_1560] | -
DIMP transport via diffusion (extracellular to periplasm) | DIMP C10H12N4O7P [extracellular space] ⇌ DIMP C10H12N4O7P [periplasm] | several | - | phoE [LF82_1658] or ompF [LF82_1561] or ompN [LF82_1563] or ompC [LF82_1560] | -
Deoxyinosine transport via diffusion (extracellular to periplasm) | Deoxyinosine [extracellular space] ⇌ Deoxyinosine [periplasm] | several | - | phoE [LF82_1658] or ompF [LF82_1561] or ompN [LF82_1563] or ompC [LF82_1560] | -
2-dehydro-3-deoxy-D-gluconate transport via diffusion (extracellular to periplasm) | 2-Dehydro-3-deoxy-D-gluconate [extracellular space] ⇌ 2-Dehydro-3-deoxy-D-gluconate [periplasm] | several | - | ompF [LF82_1561] or ompN [LF82_1563] or ompC [LF82_1560] or phoE [LF82_1658] | -
Dimethyl sulfoxide transport via diffusion (extracellular to periplasm) | Dimethyl sulfoxide [extracellular space] ⇌ Dimethyl sulfoxide [periplasm] | several | - | phoE [LF82_1658] or ompF [LF82_1561] or ompN [LF82_1563] or ompC [LF82_1560] | -
Dimethyl sulfide transport via diffusion (extracellular to periplasm) | Dimethyl sulfide [extracellular space] ⇌ Dimethyl sulfide [periplasm] | several | - | phoE [LF82_1658] or ompF [LF82_1561] or ompN [LF82_1563] or ompC [LF82_1560] | -
DGMP transport via diffusion (extracellular to periplasm) | DGMP [extracellular space] ⇌ DGMP [periplasm] | several | - | phoE [LF82_1658] or ompF [LF82_1561] or ompN [LF82_1563] or ompC [LF82_1560] | -
Deoxyguanosine transport via diffusion (extracellular to periplasm) | Deoxyguanosine [extracellular space] ⇌ Deoxyguanosine [periplasm] | several | - | phoE [LF82_1658] or ompF [LF82_1561] or ompN [LF82_1563] or ompC [LF82_1560] | -
Dopamine transport via diffusion (extracellular to periplasm) | Dopamine [extracellular space] ⇌ Dopamine [periplasm] | several | - | phoE [LF82_1658] or ompF [LF82_1561] or ompN [LF82_1563] or ompC [LF82_1560] | -
Doxorubicin transport via diffusion (extracellular to periplasm) | Doxorubicin [extracellular space] ⇌ Doxorubicin [periplasm] | several | - | ompN [LF82_1563] or ompC [LF82_1560] or ompF [LF82_1561] or phoE [LF82_1658] | -
Dihydroxyacetone transport via diffusion (extracellular to periplasm) | Dihydroxyacetone [extracellular space] ⇌ Dihydroxyacetone [periplasm] | several | - | phoE [LF82_1658] or ompF [LF82_1561] or ompN [LF82_1563] or ompC [LF82_1560] | -
D-serine transport via diffusion (extracellular to periplasm) | D-Serine [extracellular space] ⇌ D-Serine [periplasm] | several | - | phoE [LF82_1658] or ompF [LF82_1561] or ompN [LF82_1563] or ompC [LF82_1560] | -
DTMP transport via diffusion (extracellular to periplasm) | DTMP [extracellular space] ⇌ DTMP [periplasm] | several | - | phoE [LF82_1658] or ompF [LF82_1561] or ompN [LF82_1563] or ompC [LF82_1560] | -
DUMP transport via diffusion (extracellular to periplasm) | DUMP [extracellular space] ⇌ DUMP [periplasm] | several | - | phoE [LF82_1658] or ompF [LF82_1561] or ompN [LF82_1563] or ompC [LF82_1560] | -
Ethanolamine transport via diffusion (extracellular) | Ethanolamine [extracellular space] ⇌ Ethanolamine [periplasm] | several | - | phoE [LF82_1658] or ompF [LF82_1561] or ompN [LF82_1563] or ompC [LF82_1560] | -
Ethanesulfonate transport via diffusion (extracellular to periplasm) | Ethanesulfonate [extracellular space] ⇌ Ethanesulfonate [periplasm] | several | - | phoE [LF82_1658] or ompF [LF82_1561] or ompN [LF82_1563] or ompC [LF82_1560] | -
Ethanol transport via diffusion (extracellular to periplasm) | Ethanol [extracellular space] ⇌ Ethanol [periplasm] | several | - | phoE [LF82_1658] or ompF [LF82_1561] or ompN [LF82_1563] or ompC [LF82_1560] | -
Fructose 6-phosphate transport via diffusion (extracellular to periplasm) | D-Fructose 6-phosphate [extracellular space] ⇌ D-Fructose 6-phosphate [periplasm] | several | - | phoE [LF82_1658] or ompF [LF82_1561] or ompN [LF82_1563] or ompC [LF82_1560] | -
Formaldehyde transport via diffusion (extracellular to periplasm) | Formaldehyde [extracellular space] ⇌ Formaldehyde [periplasm] | several | - | phoE [LF82_1658] or ompF [LF82_1561] or ompN [LF82_1563] or ompC [LF82_1560] | -
Iron (II) transport via diffusion (extracellular to periplasm) | Fe2+ [extracellular space] ⇌ Fe2+ [periplasm] | several | - | phoE [LF82_1658] or ompF [LF82_1561] or ompN [LF82_1563] or ompC [LF82_1560] | -
Formate transport via diffusion (extracellular to periplasm) | Formate [extracellular space] ⇌ Formate [periplasm] | several | - | phoE [LF82_1658] or ompF [LF82_1561] or ompN [LF82_1563] or ompC [LF82_1560] | -
Fructoselysine transporter via diffusion (extracellular) | Fructoselysine [extracellular space] ⇌ Fructoselysine [periplasm] | several | - | phoE [LF82_1658] or ompF [LF82_1561] or ompN [LF82_1563] or ompC [LF82_1560] | -
D-fructuronate transport via diffusion (extracellular) | D-Fructuronate [extracellular space] ⇌ D-Fructuronate [periplasm] | several | - | phoE [LF82_1658] or ompF [LF82_1561] or ompN [LF82_1563] or ompC [LF82_1560] | -
D-fructose transport via diffusion (extracellular to periplasm) | D-Fructose [extracellular space] ⇌ D-Fructose [periplasm] | several | - | phoE [LF82_1658] or ompF [LF82_1561] or ompN [LF82_1563] or ompC [LF82_1560] | -
Iron (III) transport via diffusion (extracellular to periplasm) | Iron (Fe3+) [extracellular space] ⇌ Iron (Fe3+) [periplasm] | several | - | phoE [LF82_1658] or ompF [LF82_1561] or ompN [LF82_1563] or ompC [LF82_1560] | -
L-fucose transport via diffusion (extracellular to periplasm) | L-Fucose [extracellular space] ⇌ L-Fucose [periplasm] | several | - | phoE [LF82_1658] or ompF [LF82_1561] or ompN [LF82_1563] or ompC [LF82_1560] | -
Fumarate transport via diffusion (extracellular to periplasm) | Fumarate [extracellular space] ⇌ Fumarate [periplasm] | several | - | phoE [LF82_1658] or ompF [LF82_1561] or ompN [LF82_1563] or ompC [LF82_1560] | -
Fusidic acid transport via diffusion (extracellular to periplasm) | Fusidic acid [extracellular space] ⇌ Fusidic acid [periplasm] | several | - | ompN [LF82_1563] or ompC [LF82_1560] or ompF [LF82_1561] or phoE [LF82_1658] | -
D-glucose 1-phosphate transport via diffusion | D-Glucose 1-phosphate [extracellular space] ⇌ D-Glucose 1-phosphate [periplasm] | several | - | phoE [LF82_1658] or ompF [LF82_1561] or ompN [LF82_1563] or ompC [LF82_1560] | -
Glycero-3-phosphocholine transport via diffusion (extracellular to periplasm) | Sn-Glycero-3-phosphocholine [extracellular space] ⇌ Sn-Glycero-3-phosphocholine [periplasm] | several | - | phoE [LF82_1658] or ompF [LF82_1561] or ompN [LF82_1563] or ompC [LF82_1560] | -
Glycero-3-phosphoethanolamine transport via diffusion (extracellular to periplasm) | Sn-Glycero-3-phosphoethanolamine [extracellular space] ⇌ Sn-Glycero-3-phosphoethanolamine [periplasm] | several | - | ompF [LF82_1561] or ompN [LF82_1563] or ompC [LF82_1560] or phoE [LF82_1658] | -
Glycerophoglycerol transport via diffusion (extracellular to periplasm) | Glycerophosphoglycerol [extracellular space] ⇌ Glycerophosphoglycerol [periplasm] | several | - | phoE [LF82_1658] or ompF [LF82_1561] or ompN [LF82_1563] or ompC [LF82_1560] | -
Glycerophosphserine transport via diffusion (extracellular to periplasm) | Glycerophosphoserine [extracellular space] ⇌ Glycerophosphoserine [periplasm] | several | - | phoE [LF82_1658] or ompF [LF82_1561] or ompN [LF82_1563] or ompC [LF82_1560] | -
Glycero-3-phospho-1-inositol transport via diffusion (extracellular to periplasm) | Sn-Glycero-3-phospho-1-inositol [extracellular space] ⇌ Sn-Glycero-3-phospho-1-inositol [periplasm] | several | - | phoE [LF82_1658] or ompF [LF82_1561] or ompN [LF82_1563] or ompC [LF82_1560] | -
D-gluconate transport via diffusion (extracellular to periplasm) | D-Gluconate [extracellular space] ⇌ D-Gluconate [periplasm] | several | - | phoE [LF82_1658] or ompF [LF82_1561] or ompN [LF82_1563] or ompC [LF82_1560] | -
D-glycerate transport via diffusion (extracellular to periplasm) | (R)-Glycerate [extracellular space] ⇌ (R)-Glycerate [periplasm] | several | - | phoE [LF82_1658] or ompF [LF82_1561] or ompN [LF82_1563] or ompC [LF82_1560] | -
D-glucarate transport via diffusion (extracellular to periplasm) | D-Glucarate [extracellular space] ⇌ D-Glucarate [periplasm] | several | - | phoE [LF82_1658] or ompF [LF82_1561] or ompN [LF82_1563] or ompC [LF82_1560] | -
D-glucuronate 1-phosphate transport via diffusion (extracellular to periplasm) | D-Glucuronate 1-phosphate [extracellular space] ⇌ D-Glucuronate 1-phosphate [periplasm] | several | - | phoE [LF82_1658] or ompF [LF82_1561] or ompN [LF82_1563] or ompC [LF82_1560] | -
Glycolate transport via diffusion (extracellular to periplasm) | Glycolate [extracellular space] ⇌ Glycolate [periplasm] | several | - | phoE [LF82_1658] or ompF [LF82_1561] or ompN [LF82_1563] or ompC [LF82_1560] | -
D-glucuronat transport via diffusion (extracellular to periplasm) | D-Glucuronate [extracellular space] ⇌ D-Glucuronate [periplasm] | several | - | phoE [LF82_1658] or ompF [LF82_1561] or ompN [LF82_1563] or ompC [LF82_1560] | -
Glucose transport via diffusion (extracellular to periplasm) | D-Glucose [extracellular space] ⇌ D-Glucose [periplasm] | several | - | phoE [LF82_1658] or ompF [LF82_1561] or ompN [LF82_1563] or ompC [LF82_1560] | -
Glycerol transport via diffusion (extracellular to periplasm) | Glycerol [extracellular space] ⇌ Glycerol [periplasm] | several | - | phoE [LF82_1658] or ompF [LF82_1561] or ompN [LF82_1563] or ompC [LF82_1560] | -
L-glutamine transport via diffusion (extracellular to periplasm) | L-Glutamine [extracellular space] ⇌ L-Glutamine [periplasm] | several | - | phoE [LF82_1658] or ompF [LF82_1561] or ompN [LF82_1563] or ompC [LF82_1560] | -
Glycine transport via diffusion (extracellular to periplasm) | Glycine [extracellular space] ⇌ Glycine [periplasm] | several | - | phoE [LF82_1658] or ompF [LF82_1561] or ompN [LF82_1563] or ompC [LF82_1560] | -
GMP transport via diffusion (extracellular to periplasm) | GMP [extracellular space] ⇌ GMP [periplasm] | several | - | ompN [LF82_1563] or ompC [LF82_1560] or phoE [LF82_1658] or ompF [LF82_1561] | -
L-glutamate transport via diffusion (extracellular to periplasm) | L-Glutamate [extracellular space] ⇌ L-Glutamate [periplasm] | several | - | phoE [LF82_1658] or ompF [LF82_1561] or ompN [LF82_1563] or ompC [LF82_1560] | -
Glyceraldehyde transport via diffusion (extracellular to periplasm) | D-Glyceraldehyde [extracellular space] ⇌ D-Glyceraldehyde [periplasm] | several | - | phoE [LF82_1658] or ompF [LF82_1561] or ompN [LF82_1563] or ompC [LF82_1560] | -
Glycine betaine transport via diffusion (extracellular to periplasm) | Glycine betaine [extracellular space] ⇌ Glycine betaine [periplasm] | several | - | phoE [LF82_1658] or ompF [LF82_1561] or ompN [LF82_1563] or ompC [LF82_1560] | -
Glycerol-2-phosphate transport via diffusion (extracellular to periplasm) | Glycerol 2-phosphate [extracellular space] ⇌ Glycerol 2-phosphate [periplasm] | several | - | ompC [LF82_1560] or phoE [LF82_1658] or ompF [LF82_1561] or ompN [LF82_1563] | -
Guanosine transport via diffusion (extracellular to periplasm) | Guanosine [extracellular space] ⇌ Guanosine [periplasm] | several | - | phoE [LF82_1658] or ompF [LF82_1561] or ompN [LF82_1563] or ompC [LF82_1560] | -
Glycerol-3-phosphate transport via diffusion (extracellular to periplasm) | Glycerol 3-phosphate [extracellular space] ⇌ Glycerol 3-phosphate [periplasm] | several | - | phoE [LF82_1658] or ompF [LF82_1561] or ompN [LF82_1563] or ompC [LF82_1560] | -
Glutathione (ox) transport via diffusion (extracellular to periplasm) | Oxidized glutathione [extracellular space] ⇌ Oxidized glutathione [periplasm] | several | - | phoE [LF82_1658] or ompF [LF82_1561] or ompN [LF82_1563] or ompC [LF82_1560] | -
Glucose 6-phosphate transport via diffusion (extracellular to periplasm) | D-Glucose 6-phosphate [extracellular space] ⇌ D-Glucose 6-phosphate [periplasm] | several | - | phoE [LF82_1658] or ompF [LF82_1561] or ompN [LF82_1563] or ompC [LF82_1560] | -
Glutathione transport via diffusion (extracellular to periplasm) | Reduced glutathione [extracellular space] ⇌ Reduced glutathione [periplasm] | several | - | phoE [LF82_1658] or ompF [LF82_1561] or ompN [LF82_1563] or ompC [LF82_1560] | -
D-galactose 1-phosphate transport via diffusion (extracellular to periplasm) | Alpha-D-Galactose 1-phosphate [extracellular space] ⇌ Alpha-D-Galactose 1-phosphate [periplasm] | several | - | phoE [LF82_1658] or ompF [LF82_1561] or ompN [LF82_1563] or ompC [LF82_1560] | -
GTP transport via diffusion (extracellular to periplasm) | GTP [extracellular space] ⇌ GTP [periplasm] | several | - | phoE [LF82_1658] or ompF [LF82_1561] or ompN [LF82_1563] or ompC [LF82_1560] | -
L-homoserine transport via diffusion (extracellular to periplasm) | L-Homoserine [extracellular space] ⇌ L-Homoserine [periplasm] | several | - | phoE [LF82_1658] or ompF [LF82_1561] or ompN [LF82_1563] or ompC [LF82_1560] | -
3-(3-hydroxyphenyl)propionate transport via diffusion (extracellular to periplasm) | 3-(3-hydroxy-phenyl)propionate [extracellular space] ⇌ 3-(3-hydroxy-phenyl)propionate [periplasm] | several | - | ompF [LF82_1561] or ompN [LF82_1563] or ompC [LF82_1560] or phoE [LF82_1658] | -

Subsystem: Transport, Outer Membrane Porin